Pentylenetetrazole
Caenorhabditis elegans, Comparative Toxicogenomics Database, MeSH D010433

Interactions in context:
- NLG-1 results in decreased susceptibility to Pentylenetetrazole (PMID 23638761)
- NRX-1 results in decreased susceptibility to Pentylenetetrazole (PMID 23638761)
